The Lysosome-Plasma Membrane-Fusion/Exocytosis (LPMFE) Family (TC 9.C.26)
============================================================

Transporter Classification Database family. Class 9: Incompletely Characterized Transport Systems; subclass 9.C: Functionally characterized transporters lacking identified sequences.

The Lysosome-Plasma Membrane-Fusion/Exocytosis (LPMFE) Family

The existence of "unconventional" secretory routes, which play a crucial role in exporting cytosolic proteins outside the cell in response to intrinsic demands, external cues, and environmental changes has been documented (see for example, TC# 9.A.48 and 9.C.17). Lysosomes are dynamic organelles positioned at the crossroads of multiple intracellular trafficking pathways, endowed with the capacity to fuse with the plasma membrane. They are recognized for their key role in unconventional protein secretion. The recent recognition of lysosomal transport and exocytosis in the unconventional secretion of cargo proteins provides insight into an understanding of numerous physiological processes.

Lysosomes are at the crossroad of several intracellular trafficking pathways. Newly synthesized lysosomal hydrolases and lysosomal membrane proteins (LMPs) contain an N-terminal hydrophobic signal sequence or transmembrane domains that allow their targeting and insertion into the ER. Once transported through the Golgi apparatus, lysosomal proteins are then subjected to post-translational modifications including the addition of mannose-6-phosphate (M6P) residues (Néel et al. 2024). M6P residues are essential for protein sorting at the TGN, where lysosomal proteins are packaged into clathrin-coated intermediates and diverted from the biosynthetic secretory pathway to the endocytic pathway for delivery to lysosomes. Post-Golgi clathrin-coated carriers are mainly targeted directly to the endolysosomal pathway (Polishchuk et al. 2006). This pathway relies on coordinated membrane fluxes involving organelle maturation and membrane fission/fusion events (Huotari and Helenius 2011). In addition to the well-characterized direct transport to lysosomes, several newly synthesized LMPs follow an indirect pathway. This pathway entails the transport of LMPs to the PM, their subsequent internalization into early endosomes, and delivery to LEs and lysosomes (Braun et al. 1989). The spatiotemporal dynamics of these distinct pathways have been suggested. In addition to functional factors and extracellular substrates transported to lysosomes via the secretory and endocytic pathways, cytoplasmic material is targeted to lysosomes through sequestration by macroautophagy. In the autophagic process, cytoplasmic substrates are initially sequestered within a cup-shaped double membrane structure known as the phagophore (see TC Family 9.A.15), which upon expansion and complete closure forms the autophagosome. Autophagosomes are then transported along the microtubules and ultimately fuse with lysosomes (Bento et al. 2016; Bento et al. 2016). Along the endocytic and autophagic pathways, the fusion of lysosomes with LE/MVBs and autophagosomes forms endolysosomes and autolysosomes, respectively. From these hybrid compartments, lysosomes or terminal/storage lysosomes are reformed via lysosomal regeneration cycles, through processes of tubulation, maturation, and content condensation. The terms “lysosomes,” “endolysosomes,” or “LE/lysosomes” are used alternatively due to uncertainty regarding the exact nature of the described organelles.